dis3l2 (ZFIN:ZDB-GENE-070705-171)
Organism: Danio rerio
Type: Gene Ontology causal activity model

Annotated activities:
- dis3l2 acts causally upstream of or within pronephros development [mutant phenotype: PMID 22306653]